The Primary Cilium as a Hedgehog Signal Transduction Machine
The Primary Cilium as a Hedgehog Signal Transduction Machine. Sarah C. Goetz, et al. Methods Cell Biol. ;94:199-222. PMC2867239, F2

The vertebrate Hedgehog (Hh) pathway in the absence (A) or presence (B) of Sonic hedgehog (Shh) ligand. (A) In the absence of ligand, the Shh receptor Ptch1 prevents the activation of another transmembrane domain protein, Smo. In this state, full length Gli2 and Gli3 are proteolytically processed into a smaller repressor form. (B) Upon Shh ligand binding to Ptch1, the inhibition on Smo is relieved and activates full-length Gli proteins and blocks production of Gli repressors.

Automatic matches of the figure's words to Homo sapiens gene names (unchecked): SHH, GLI2, GLI3
